Pathway figure: The Treatment of Hyperhomocysteinemia
Paper: The Treatment of Hyperhomocysteinemia. Bradley A. Maron, et al. Annu Rev Med. ;60:39-54. PMC2716415, F1

Caption: The sulfhydryl-containing amino acid homocysteine is an intermediate of normal methionine metabolism. Mutations in the 5,10 methyl-tetrahydrofolate reductase and cystathionine β-synthase genes impair homocysteine conversion to methionine and cystathionine, respectively. Alternatively, elevated levels of homocysteine may result from nutritional deficiencies of folic acid, vitamin B6, and vitamin B12 that are key enzyme cofactors required for normal homocysteine metabolism. Folic acid replenishes the tetrahydrofolate pool and is required for normal methionine synthase activity; however, folic acid also increases S-adenosylmethionine. This methyl donor is a precursor for asymmetrical dimethylarginine (ADMA), an inhibitor of endothelial nitric oxide synthase, which leads to uncoupling of the enzyme, decreased bioavailable nitric oxide, and vascular endothelial dysfunction. Finally, the antioxidant glutathione is an end product of cysteine metabolism; aberrant transulfuration pathway activity has been implicated in decreased cellular antioxidant protection, which may represent one way by which elevated homocysteine levels serve as a surrogate for downstream processes that more specifically characterize the oxidative pathophysiology of various diseases linked to hyperhomocysteinemia. Adapted from Maron and Loscalzo ().
